Ghrelin and Cancer: Examining the Roles of the Ghrelin Axis in Tumor Growth and Progression
Ghrelin and Cancer: Examining the Roles of the Ghrelin Axis in Tumor Growth and Progression. Anuhya S. Kotta, et al. Biomolecules. 2022 Apr;12(4):483. PMC9032665, F2

Proposed mechanistic links between ghrelin axis and tumor growth and metastasis. Proposed model illustrating pathways through which the ghrelin axis exerts proliferative effects on cancer cells. UAG and AG have both been found to activate the PI3K/Akt pathway and stimulate cancer cell proliferation in low doses, though AG acts in a GHSR-1a dependent manner while UAG’s mechanism of activation is unknown. In1-ghrelin has been found to activate the MAPK/ERK pathway through an undiscovered mechanism. In1-ghrelin levels have also been found to correlate with GOAT levels, suggesting that acylation and corresponding activation of GHSR-1a may be possible, though In1-ghrelin has not been reported to alter Akt phosphorylation. GHSR-1b levels often parallel In1-ghrelin levels as well, and have been linked to increased tumor severity and metastasis.

Text mining of the figure suggests these Homo sapiens genes: GHRL, MBOAT4, PIK3CA, PIK3CB, PIK3CD, PIK3CG, PIK3R3, PIK3R4, PIK3R5, PIK3R6, PIK3R1, PIK3R2, PDK1, PDPK1, AKT1, AKT2, AKT3, MAP2K7, MAP2K1, MAP2K2, EPHB2, MAPK1, MAPK3
